Serine/threonine-protein kinase LATS1 (gene LATS1, UniProt O95835, HMDBP01499, locus 6q25.1); also called Large tumor suppressor homolog 1, WARTS protein kinase, h-warts

Organism: Homo sapiens
EC: 2.7.11.1
Location: Cytoplasm; cytoskeleton; centrosome
General function: Involved in ATP binding
Specific function: Negative regulator of YAP1 in the Hippo signaling pathway that plays a pivotal role in organ size control and tumor suppression by restricting proliferation and promoting apoptosis. The core of this pathway is composed of a kinase cascade wherein MST1/MST2, in complex with its regulatory protein SAV1, phosphorylates and activates LATS1/2 in complex with its regulatory protein MOB1, which in turn phosphorylates and inactivates YAP1 oncoprotein and WWTR1/TAZ. Phosphorylation of YAP1 by LATS1 inhibits its translocation into the nucleus to regulate cellular genes important for cell proliferation, cell death, and cell migration. Acts as a tumor suppressor which plays a critical role in maintenance of ploidy through its actions in both mitotic progression and the G1 tetraploidy checkpoint. Negatively regulates G2/M transition by down-regulating CDK1 kinase activity. Involved in the control of p53 expression. Affects cytokinesis by regulating actin polymerization through negative modulation of LIMK1. May also play a role in endocrine function
Domains: UBA (PF00627), Pkinase (PF00069), Pkinase_C (PF00433)

Associated metabolites
Magnesium; Adenosine triphosphate; ADP

Gene Ontology
Function: adenyl nucleotide binding; protein kinase activity; protein serine/threonine kinase activity; atp binding; adenyl ribonucleotide binding; purine nucleoside binding; nucleoside binding; kinase activity; transferase activity, transferring phosphorus-containing groups; transferase activity; binding; catalytic activity
Process: phosphorus metabolic process; phosphate metabolic process; phosphorylation; protein amino acid phosphorylation; cellular metabolic process; metabolic process

References
PMID 15489334, PMID 18669648, PMID 19690332, PMID 18691976, PMID 19369195, PMID 15302935, PMID 19413330, PMID 17525332, PMID 17053785, PMID 17344846, PMID 15688006, PMID 18158288, PMID 19739119, PMID 9988268, PMID 10518011, PMID 10831611, PMID 15122335, PMID 15220930